Reaction: 3 PMF (MNXM01) [side 1] + C4-dicarboxylate (MNXM45131) [side 1] = 3 PMF (MNXM01) [side 2] + C4-dicarboxylate (MNXM45131) [side 2]
Mass and charge balanced. Transport between compartments.
Compounds:
- PMF (MNXM01; mnx:PMF), H, charge 1, SMILES [H+]
- C4-dicarboxylate (MNXM45131; chebi:61336), C2O4*, charge -2, SMILES O=C([O-])[*]C(=O)[O-]

The same reaction in each source database:
- ModelSEED: 3 H+ [outside] + C4-dicarboxylates [outside] = 3 H+ [inside] + C4-dicarboxylates [inside]

Names: TRANS-RXN-106D.cp

Source identifiers: ModelSEED rxn29027
MetaNetX MNXR178638
